Biosynthesis of hirsutene in Stereum hirsutum FP-91666 SS1

Organism: Stereum hirsutum FP-91666 SS1 (NCBI taxon 721885)
Biosynthetic class: terpene
Locus: NW_006763134.1, positions 911832-958327
Annotation: completeness unknown, quality questionable.

Compounds
- hirsutene: C15H24, 204.1878 Da; SMILES C[C@]12[C@H](CCC1=C)C[C@@H]3[C@H]2CC(C3)(C)C

Genes, in cluster order
- STEHIDRAFT_129488 (XP_007301843.1; 263 aa, + strand): FMN-linked oxidoreductase
- STEHIDRAFT_93873 (XP_007301844.1; 359 aa, + strand): Aldo/keto reductase. predicted role: biosynthetic, additional
- STEHIDRAFT_119681 (XP_007301845.1; 357 aa, + strand): Aldo/keto reductase. predicted role: biosynthetic, additional
- STEHIDRAFT_138053 (XP_007301846.1; 386 aa, - strand): hypothetical protein
- STEHIDRAFT_166863 (XP_007301847.1; 273 aa, - strand): hypothetical protein
- STEHIDRAFT_119684 (XP_007301848.1; 425 aa, + strand): FAD/NAD-P-binding domain-containing protein. predicted role: biosynthetic, additional; domains DAO
- STEHIDRAFT_53380 (XP_007301558.1; 477 aa, - strand): hydroxymethylglutaryl-CoA synthase. predicted role: biosynthetic, additional
- STEHIDRAFT_52743 (XP_007301506.1; 277 aa, - strand): terpenoid synthase. predicted role: biosynthetic; domains Terpene_synth_C
- STEHIDRAFT_138057 (XP_007301849.1; 123 aa, - strand): hypothetical protein
- STEHIDRAFT_154619 (XP_007301850.1; 530 aa, + strand): cytochrome P450. predicted role: biosynthetic, additional; domains p450
- STEHIDRAFT_75693 (XP_007301601.1; 309 aa, + strand): NAD-P-binding protein. predicted role: other
- STEHIDRAFT_75699 (XP_007301602.1; 541 aa, - strand): cytochrome P450. predicted role: biosynthetic, additional; domains p450
- STEHIDRAFT_119691 (XP_007301851.1; 549 aa, + strand): cytochrome P450. predicted role: biosynthetic, additional; domains p450
- STEHIDRAFT_145717 (XP_007301852.1; 517 aa, - strand): cytochrome P450. predicted role: biosynthetic, additional; domains p450
- STEHIDRAFT_75716 (XP_007301603.1; 585 aa, + strand): FAD-binding domain-containing protein. predicted role: biosynthetic, additional
- STEHIDRAFT_109229 (XP_007301853.1; 557 aa, - strand): MFS general substrate transporter. predicted role: transport
- STEHIDRAFT_119694 (XP_007301854.1; 289 aa, + strand): NAD-P-binding protein. predicted role: biosynthetic, additional; domain order PKS_KR

References: PMID 29625976